A biochemical reaction

[Equation]
UTP + Cytidine <=> UDP + CMP

[Substrate-product pairs]
* UDP / UTP (RC00002)
* CMP / Cytidine (RC00017)

[Pathways]
* Pyrimidine metabolism (map00240)
* Metabolic pathways (map01100)

The reaction described above: UTP:cytidine 5'-phosphotransferase
KEGG reaction R00516

[Orthologs]
* uridine kinase (udk, UCK, K00876): human UCKL1, UCK2, UCK1; budding yeast DAS2, URK1; Arabidopsis AT1G26190, UKL3, AT1G73980, UKL2, UKL5, UKL4, UK/UPRT1; E. coli udk
